MNXR164532: reaction in the MetaNetX namespace

Reaction: S-adenosyl-L-homocysteine + Nbeta-methylajmaline = S-adenosyl-L-methionine + Ajmaline
Mass and charge balanced.
Compounds:
- S-adenosyl-L-homocysteine (MNXM1102167; chebi:57856), C14H20N6O5S, charge 0, SMILES NC1=NC=NC2=C1N=CN2[C@@H]1O[C@H](CSCC[C@H]([NH3+])C(=O)[O-])[C@@H](O)[C@H]1O
- Nbeta-methylajmaline (MNXM819157; metacycM:CPD-21569), C21H29N2O2, charge 1, SMILES CC[C@@H]1[C@@H](O)[N+]2(C)[C@H]3CC45C6=CC=CC=C6N(C)[C@H]4[C@@H]2C[C@H]1C3[C@H]5O
- S-adenosyl-L-methionine (MNXM1363767; chebi:59789), C15H23N6O5S, charge 1, SMILES C[S+](CC[C@H]([NH3+])C(=O)[O-])C[C@H]1O[C@@H](N2C=NC3=C2N=CN=C3N)[C@H](O)[C@@H]1O
- Ajmaline (MNXM733616; seedM:cpd03951), C20H26N2O2, charge 0, SMILES CC[C@@H]1[C@@H](O)N2[C@H]3C[C@@]45C6=CC=CC=C6N(C)[C@H]4[C@@H]2C[C@H]1C3[C@H]5O
EC numbers: 2.1.1.M49

The same reaction in each source database:
- MetaCyc RXN-19989: S-adenosyl-L-methionine + ajmaline => S-adenosyl-L-homocysteine + Nbeta-methylajmaline
